MRT67307
Homo sapiens, Comparative Toxicogenomics Database, MeSH C556458

Interactions in context:
- MRT67307 promotes the reaction [PAM2-CSK4 results in increased expression of CXCL8 mRNA] (PMID 32796029)
- MRT67307 inhibits the reaction [PAM2-CSK4 results in increased expression of IFIT2 mRNA] (PMID 32796029)
- MRT67307 inhibits the reaction [PAM2-CSK4 results in increased expression of IFNB1 mRNA] (PMID 32796029)
- MRT67307 inhibits the reaction [PAM2-CSK4 results in increased expression of ISG15 protein] (PMID 32796029)
